Equation: hydrogenobyrinate + 2 L-glutamine + 2 ATP + 2 H2O = hydrogenobyrinate a,c-diamide + 2 L-glutamate + 2 ADP + 2 phosphate + 2 H(+)
Left side:
- hydrogenobyrinate [hydrogenobyrinate(4−)]: CHEBI:77873; formula C45H56N4O14, charge -4; SMILES C/C1=C2/[NH+]=C(/C=C3\[NH+]=C(/C(C)=C4\N[C@@](C)([C@@H]5[NH+]=C1[C@](C)(CCC(=O)[O-])[C@H]5CC(=O)[O-])[C@@](C)(CC(=O)[O-])[C@@H]4CCC(=O)[O-])[C@@](C)(CC(=O)[O-])[C@@H]3CCC(=O)[O-])C(C)(C)[C@@H]2CCC(=O)[O-]
- 2 x L-glutamine [L-glutamine zwitterion]: CHEBI:58359; formula C5H10N2O3, charge 0; SMILES NC(=O)CC[C@H]([NH3+])C(=O)[O-]
- 2 x ATP [ATP(4−)]: CHEBI:30616; formula C10H12N5O13P3, charge -4; SMILES Nc1ncnc2c1ncn2[C@@H]1O[C@H](COP(=O)([O-])OP(=O)([O-])OP(=O)([O-])[O-])[C@@H](O)[C@H]1O
- 2 x H2O [water]: CHEBI:15377; formula H2O, charge 0; SMILES O
Right side:
- hydrogenobyrinate a,c-diamide [hydrogenobyrinic acid a,c-diamide(2−)]: CHEBI:77874; formula C45H60N6O12, charge -2; SMILES C/C1=C2/[NH+]=C(/C=C3\[NH+]=C(/C(C)=C4\N[C@@](C)([C@@H]5[NH+]=C1[C@](C)(CCC(=O)[O-])[C@H]5CC(=O)[O-])[C@@](C)(CC(N)=O)[C@@H]4CCC(=O)[O-])[C@@](C)(CC(N)=O)[C@@H]3CCC(=O)[O-])C(C)(C)[C@@H]2CCC(=O)[O-]
- 2 x L-glutamate [L-glutamate(1−)]: CHEBI:29985; formula C5H8NO4, charge -1; SMILES [NH3+][C@@H](CCC(=O)[O-])C(=O)[O-]
- 2 x ADP [ADP(3−)]: CHEBI:456216; formula C10H12N5O10P2, charge -3; SMILES Nc1ncnc2c1ncn2[C@@H]1O[C@H](COP(=O)([O-])OP(=O)([O-])[O-])[C@@H](O)[C@H]1O
- 2 x phosphate [hydrogenphosphate]: CHEBI:43474; formula HO4P, charge -2; SMILES O=P([O-])([O-])O
- 2 x H(+) [hydron]: CHEBI:15378; formula H, charge 1; SMILES [H+]
Reaction SMILES (left to right): C/C1=C2/[NH+]=C(/C=C3\[NH+]=C(/C(C)=C4\N[C@@](C)([C@@H]5[NH+]=C1[C@](C)(CCC(=O)[O-])[C@H]5CC(=O)[O-])[C@@](C)(CC(=O)[O-])[C@@H]4CCC(=O)[O-])[C@@](C)(CC(=O)[O-])[C@@H]3CCC(=O)[O-])C(C)(C)[C@@H]2CCC(=O)[O-].NC(=O)CC[C@H]([NH3+])C(=O)[O-].NC(=O)CC[C@H]([NH3+])C(=O)[O-].NC1=NC=NC2=C1N=CN2[C@@H]1O[C@H](COP(=O)([O-])OP(=O)([O-])OP(=O)([O-])[O-])[C@@H](O)[C@H]1O.NC1=NC=NC2=C1N=CN2[C@@H]1O[C@H](COP(=O)([O-])OP(=O)([O-])OP(=O)([O-])[O-])[C@@H](O)[C@H]1O.[H]O[H].[H]O[H]>>C/C1=C2/[NH+]=C(/C=C3\[NH+]=C(/C(C)=C4\N[C@@](C)([C@@H]5[NH+]=C1[C@](C)(CCC(=O)[O-])[C@H]5CC(=O)[O-])[C@@](C)(CC(N)=O)[C@@H]4CCC(=O)[O-])[C@@](C)(CC(N)=O)[C@@H]3CCC(=O)[O-])C(C)(C)[C@@H]2CCC(=O)[O-].[NH3+][C@@H](CCC(=O)[O-])C(=O)[O-].[NH3+][C@@H](CCC(=O)[O-])C(=O)[O-].NC1=NC=NC2=C1N=CN2[C@@H]1O[C@H](COP(=O)([O-])OP(=O)([O-])[O-])[C@@H](O)[C@H]1O.NC1=NC=NC2=C1N=CN2[C@@H]1O[C@H](COP(=O)([O-])OP(=O)([O-])[O-])[C@@H](O)[C@H]1O.O=P([O-])([O-])O.O=P([O-])([O-])O.[H+].[H+]
Status: approved, chemically balanced.

Enzymes curated in Swiss-Prot (17 proteins, 17 organisms):
- Sinorhizobium sp: cobB (P21632; experimental; PMID:2172209)
- Agrobacterium fabrum (strain C58 / ATCC 33970) (Agrobacterium tumefaciens (strain C58)): cobB (Q8UBQ8; by sequence model)
- Brucella abortus biovar 1 (strain 9-941): cobB (Q57CK2; by sequence model)
- Brucella anthropi (strain ATCC 49188 / DSM 6882 / CCUG 24695 / JCM 21032 / LMG 3331 / NBRC 15819 / NCTC 12168 / Alc 37) (Ochrobactrum anthropi): cobB (A6X051; by sequence model)
- Brucella melitensis biotype 1 (strain ATCC 23456 / CCUG 17765 / NCTC 10094 / 16M): cobB (Q8YHU1; by sequence model)
- Brucella ovis (strain ATCC 25840 / 63/290 / NCTC 10512): cobB (A5VR62; by sequence model)
- Brucella suis biovar 1 (strain 1330): cobB (Q8G020; by sequence model)
- Mesorhizobium japonicum (strain LMG 29417 / CECT 9101 / MAFF 303099) (Mesorhizobium loti (strain MAFF 303099)): cobB (Q98KP1; by sequence model)
- Mycobacterium bovis (strain ATCC BAA-935 / AF2122/97): cobB (P63836; by sequence model)
- Mycobacterium tuberculosis (strain ATCC 25618 / H37Rv): cobB (P9WP97; by sequence model)
- Mycobacterium tuberculosis (strain CDC 1551 / Oshkosh): cobB (P9WP96; by sequence model)
- Pseudomonas aeruginosa (strain ATCC 15692 / DSM 22644 / CIP 104116 / JCM 14847 / LMG 12228 / 1C / PRS 101 / PAO1): cobB (Q9I471; by sequence model)
- Rhizobium meliloti (strain 1021) (Ensifer meliloti) (Sinorhizobium meliloti): cobB (Q92P48; by sequence model)
- Rhodobacter capsulatus (strain ATCC BAA-309 / NBRC 16581 / SB1003): cobB (O68108; by sequence model)
- Streptomyces coelicolor (strain ATCC BAA-471 / A3(2) / M145): cobB (Q9RJ16; by sequence model)
- Stutzerimonas stutzeri (strain A1501) (Pseudomonas stutzeri): cobB (A4VJ35; by sequence model)
- Thermobifida fusca (strain YX): cobB (Q47T68; by sequence model)

Literature: PMID:12195810, PMID:2172209

Enzyme classification: EC 6.3.5.9, hydrogenobyrinic acid a,c-diamide synthase (glutamine-hydrolyzing)
Gene Ontology function: GO:0043802 hydrogenobyrinic acid a,c-diamide synthase (glutamine-hydrolysing) activity
Cross-references: KEGG R05224; MetaCyc R341-RXN
Rhea entry RHEA:12544.
